Target: hsa-miR-485-3p
Organism: Homo sapiens
Identifier: MIMAT0002176

Regulation collected from pathway and interaction resources:
HNF4A (Hepatocyte nuclear factor 4-alpha) induces transcription of hsa-miR-485-3p [TransmiR; PMID 23775631]